TOB1 (transducer of ERBB2, 1)
Homo sapiens, CollecTRI2

Regulator class: transcription cofactor
Content: signed links from curated resources and from text mining of abstracts (ExTRI2); counts in brackets are statements of an increase or a decrease

Activated targets (15):
- PPARD (peroxisome proliferator activated receptor delta): ExTRI2; PMID 22710759
- SMAD4 (SMAD family member 4): ExTRI2 (3 up, 0 down); PMID 26694352, 22710759
- ATM (ATM serine/threonine kinase): ExTRI2; PMID 23756562
- XRCC1 (X-ray repair cross complementing 1): ExTRI2; PMID 23756562
- CDKN2B (cyclin dependent kinase inhibitor 2B): ExTRI2; PMID 22710759
- PLAUR (plasminogen activator, urokinase receptor): ExTRI2; PMID 22710759
- ID2 (inhibitor of DNA binding 2): ExTRI2; PMID 34920145
- CDK1 (cyclin dependent kinase 1): ExTRI2; PMID 36988267
- FEN1 (flap structure-specific endonuclease 1): ExTRI2; PMID 23756562
- PTEN (phosphatase and tensin homolog): ExTRI2 (2 up, 0 down); PMID 22158108, 26694352
- BAX (BCL2 associated X, apoptosis regulator): ExTRI2 (3 up, 0 down); PMID 26694352, 17883950, 22710759
- CDK4 (cyclin dependent kinase 4): ExTRI2; PMID 22710759
- DPP7 (dipeptidyl peptidase 7): ExTRI2 (2 up, 0 down); PMID 18555530
- MAP1LC3A (microtubule associated protein 1 light chain 3 alpha): ExTRI2; PMID 35186488
- CCNB1 (cyclin B1): ExTRI2; PMID 36988267

Repressed targets (25):
- AKT1 (AKT serine/threonine kinase 1): ExTRI2; PMID 22158108, 19569230
- ALPP (alkaline phosphatase, placental): ExTRI2; PMID 37268992
- BCL2 (BCL2 apoptosis regulator): ExTRI2; PMID 26694352
- BCL2L1 (BCL2 like 1): ExTRI2; PMID 26694352
- BTG2 (BTG anti-proliferation factor 2): ExTRI2; PMID 18337750
- CCND1 (cyclin D1): ExTRI2 (1 up, 8 down); PMID 12050114, 12756225, 16951159, 22710759, 26694352, 10669755
- CRKL (CRK like proto-oncogene, adaptor protein): ExTRI2; PMID 19569230
- CTNNB1 (catenin beta 1): ExTRI2 (1 up, 1 down); PMID 22710759
- ERBB2 (erb-b2 receptor tyrosine kinase 2): ExTRI2 (1 up, 1 down); PMID 26694352, 11327693
- FGF21 (fibroblast growth factor 21): ExTRI2; PMID 28494871
- ID3 (inhibitor of DNA binding 3): ExTRI2 (0 up, 3 down); PMID 25951976
- IFNB1 (interferon beta 1): ExTRI2 (0 up, 3 down); PMID 36085336
- IL2 (interleukin 2): ExTRI2, TRRUST (0 up, 4 down); PMID 11694881, 15676026
- MAPK1 (mitogen-activated protein kinase 1): ExTRI2; PMID 19569230
- MYC (MYC proto-oncogene, bHLH transcription factor): ExTRI2 (0 up, 2 down); PMID 23178487
- PDK1 (pyruvate dehydrogenase kinase 1): ExTRI2; PMID 19569230
- POMC (proopiomelanocortin): ExTRI2; PMID 31394504
- RET (ret proto-oncogene): ExTRI2; PMID 26694352
- RUNX2 (RUNX family transcription factor 2): ExTRI2; PMID 37268992
- SP7 (Sp7 transcription factor): ExTRI2; PMID 37268992
- SPP1 (secreted phosphoprotein 1): ExTRI2; PMID 37268992
- TWSG1 (twisted gastrulation BMP signaling modulator 1): ExTRI2; PMID 17164348
- UCP1 (uncoupling protein 1): ExTRI2 (0 up, 3 down); PMID 26711342
- XRCC5 (X-ray repair cross complementing 5): ExTRI2; PMID 17883950
- XRCC6 (X-ray repair cross complementing 6): ExTRI2; PMID 17883950

Targets with no sign in the literature, given a negative sign by the database's default rules (5):
- MMP9 (matrix metallopeptidase 9): ExTRI2; PMID 22158108
- MMP2 (matrix metallopeptidase 2): ExTRI2; PMID 22158108
- BTG3 (BTG anti-proliferation factor 3): ExTRI2; PMID 19068083, 9632145
- DCTN6 (dynactin subunit 6): ExTRI2; PMID 26609221
- TOB2 (transducer of ERBB2, 2): ExTRI2; PMID 10940559
